L-Lyxose
KEGG compound C01508

## Properties
  Formula: C5H10O5
  Exact mass: 150.0528
  Mol weight: 150.13

## Reactions
  L-Xylulose <=> L-Lyxose (R01906, EC 5.3.1.-)

## Pathways
  Pentose and glucuronate interconversions (map00040)

## Classification
  Compounds with biological roles > Carbohydrates > Monosaccharides > Aldoses

## Comment
  D-Lyxose

## Cross-references
  CAS: 1949-78-6
  PubChem: 4676
  ChEBI: 28480 62321
  NIKKAJI: J14.174G
